Possible Homo sapiens genes, matched automatically to the figure's text: AZIN2, GADL1, ABL2, RERE, HOXD13, SFTPD

Caption: Unified model explaining the role of polyamines in the response of wild-type and transgenic plants expressing Dadc under abiotic stress conditions. The model is considered in more detail in Discussion. Histograms show relative polyamine levels measured in each type of plant. Once putrescine levels exceed the threshold shown, the synthesis of spermidine and spermine is triggered, resulting in protection against drought and other forms of stress.
Paper: Modulation of the polyamine biosynthetic pathway in transgenic rice confers tolerance to drought stress. Teresa Capell, et al. Proc Natl Acad Sci U S A. 2004 Jun 29;101(26):9909-9914. PMC470772, F6
Pathway figure: Unified model explaining the role of polyamines in the response of wild-type and transgenic plants expressing Dadc under abiotic stress conditions
